Stabilization and accumulation of cytoplasmic beta-catenin (Canonical) ( C. elegans endoderm induction Wnt signaling pathway Diagram )

Organism: Caenorhabditis elegans
Source: INOH (Pathway Commons 12) P219

Evidence (PubMed): 15473860

Steps in order:

Step 1: Phosphorylation reaction
Reaction: Arrow/LRP5/6 → Arrow/LRP5/6_p {phosphorylated}
Compartment: integral component of plasma membrane
Where:
  Arrow/LRP5/6: family of Homo sapiens LRP6, LRP5; Drosophila melanogaster arr
  Arrow/LRP5/6_p: family of Homo sapiens LRP6, LRP5; Drosophila melanogaster arr
Evidence (PubMed): 15473860, 14731402
Next: step 3

Step 2: Dissociation
Reaction: Axin:APC:beta-catenin:GSK-3 {form 1} → beta-catenin + Axin + APC + GSK-3
Compartment: cytosol
Where:
  Axin:APC:beta-catenin:GSK-3 {form 1} = complex of GSK-3, beta-catenin, APC, Axin
  GSK-3: any of GSK3B
  beta-catenin: family of Homo sapiens CTNNB1; Caenorhabditis elegans wrm-1; Drosophila melanogaster arm; Xenopus laevis ctnnb1.L
  APC: family of Homo sapiens APC; Caenorhabditis elegans apr-1; Drosophila melanogaster Apc; Xenopus laevis apc.L
  Axin: family of Homo sapiens AXIN1, AXIN2; Drosophila melanogaster Axn; Xenopus laevis axin1.L
Evidence (PubMed): 15473860
Follows, from another pathway: Signaling without Wnt (Canonical) ( C. elegans endoderm induction Wnt signaling pathway Diagram ); Beta catenin degradation signaling (Canonical) ( C. elegans endoderm induction Wnt signaling pathway Diagram )
Next: step 3, step 6

Step 3: Binding
Reaction: Arrow/LRP5/6_p {phosphorylated} [integral component of plasma membrane] + Axin [cytosol] → Axin:Arrow/LRP5/6 [plasma membrane]
Where:
  Axin:Arrow/LRP5/6 = complex of Arrow/LRP5/6_p {phosphorylated}, Axin
Evidence (PubMed): 15473860, 12636921, 14731402, 11336703
Next: step 5

Step 4: Binding
Reaction: Dsh [cytosol] + Frizzled [integral component of plasma membrane] → Frizzled:Dsh {form 1} [plasma membrane]
Where:
  Dsh: family of Homo sapiens DVL2, DVL1, DVL3, DVL1P1; Drosophila melanogaster dsh
  Frizzled: family of Homo sapiens O16147, FZD9, FZD7, FZD1, FZD8, FZD2, FZD10, FZD5, FZD4, FZD3, FZD6; Drosophila melanogaster fz2
  Frizzled:Dsh {form 1} = complex of Dsh, Frizzled
Evidence (PubMed): 15473860, 14636582
Next: step 5, step 7, step 6

Step 5: Binding
Reaction: Axin + Dsh → Dsh:Axin {form 1}
Compartment: plasma membrane (extrinsic to internal side of plasma membrane)
Where:
  Dsh:Axin {form 1} = complex of Dsh, Axin
Evidence (PubMed): 10688669, 15473860

Step 6: Binding
Reaction: GBP/Frat [cytosol] + GSK-3 [cytosol] + Dsh [plasma membrane (extrinsic to internal side of plasma membrane)] → Dsh:GBP/Frat:GSK-3 [plasma membrane (extrinsic to internal side of plasma membrane)]
Where:
  GBP/Frat: family of Homo sapiens FRAT2, FRAT1; Xenopus laevis frat2.S
  Dsh:GBP/Frat:GSK-3 = complex of Dsh, GBP/Frat, GSK-3
Evidence (PubMed): 10882137, 10684251, 9635432, 15473860, 10428961

Step 7: Phosphorylation reaction
Reaction: Dsh → Dsh_p {phosphorylated}
Compartment: plasma membrane (extrinsic to internal side of plasma membrane)
Catalyst: CKIe
Where:
  Dsh_p: family of Homo sapiens DVL2, DVL1, DVL3, DVL1P1; Drosophila melanogaster dsh
  CKIe: family of Homo sapiens CSNK1E; Xenopus laevis csnk1e.L
Evidence (PubMed): 10517632, 10656974

Participating genes (2): apr-1, wrm-1
Homo sapiens genes: APC, AXIN1, AXIN2, CSNK1E, CTNNB1, DVL1, DVL1P1, DVL2, DVL3, FRAT1, FRAT2, FZD1, FZD10, FZD2, FZD3, FZD4, FZD5, FZD6, FZD7, FZD8, FZD9, GSK3B, LRP5, LRP6, O16147
Drosophila melanogaster genes: Apc, Axn, arm, arr, dsh, fz2
Xenopus laevis genes: apc.L, axin1.L, csnk1e.L, ctnnb1.L, frat2.S